heterotrimeric G-protein GTPase
Rhea reaction RHEA:19669 (part 5 of 11)

Enzyme classification: EC 3.6.5.1, heterotrimeric G-protein GTPase; EC 3.6.5.n1, elongation factor 4; EC 3.6.5.2, small monomeric GTPase; EC 3.6.5.3, protein-synthesizing GTPase; EC 3.6.5.4, signal-recognition-particle GTPase; EC 3.6.5.5, dynamin GTPase; EC 3.6.5.6, tubulin GTPase
Equation: GTP + H2O = GDP + phosphate + H(+)
Participants:
- GTP [GTP(4−)]: CHEBI:37565; formula C10H12N5O14P3, charge -4; SMILES Nc1nc2c(ncn2[C@@H]2O[C@H](COP(=O)([O-])OP(=O)([O-])OP(=O)([O-])[O-])[C@@H](O)[C@H]2O)c(=O)[nH]1
- H2O [water]: CHEBI:15377; formula H2O, charge 0; SMILES O
- GDP [GDP(3−)]: CHEBI:58189; formula C10H12N5O11P2, charge -3; SMILES Nc1nc2c(ncn2[C@@H]2O[C@H](COP(=O)([O-])OP(=O)([O-])[O-])[C@@H](O)[C@H]2O)c(=O)[nH]1
- phosphate [hydrogenphosphate]: CHEBI:43474; formula HO4P, charge -2; SMILES O=P([O-])([O-])O
- H(+) [hydron]: CHEBI:15378; formula H, charge 1; SMILES [H+]
Reaction SMILES (left to right): NC1=NC2=C(N=CN2[C@@H]2O[C@H](COP(=O)([O-])OP(=O)([O-])OP(=O)([O-])[O-])[C@@H](O)[C@H]2O)C(=O)N1.[H]O[H]>>NC1=NC2=C(N=CN2[C@@H]2O[C@H](COP(=O)([O-])OP(=O)([O-])[O-])[C@@H](O)[C@H]2O)C(=O)N1.O=P([O-])([O-])O.[H+]
Status: approved, chemically balanced.
Gene Ontology function: GO:0003924 GTPase activity
Cross-references: Reactome R-HSA-8851494.6; EcoCyc RXN0-5462; MetaCyc RXN0-5462; KEGG R00335
Comment: RHEA:19669 part of RHEA:64904 RHEA:19669 part of RHEA:83279
Specific form of: a ribonucleoside 5'-triphosphate + H2O = a ribonucleoside 5'-diphosphate + phosphate + H(+) (RHEA:23680)

- Buchnera aphidicola subsp. Acyrthosiphon pisum (strain 5A): lepA, Elongation factor 4 (B8D953; by sequence model); tuf, Elongation factor Tu (B8D9U9; physiological direction left-to-right; by sequence model)
- Buchnera aphidicola subsp. Acyrthosiphon pisum (strain APS) (Acyrthosiphon pisum symbiotic bacterium): tuf, Elongation factor Tu (O31297; physiological direction left-to-right; by sequence model); ftsY, Signal recognition particle receptor FtsY (P57137; by sequence model); lepA, Elongation factor 4 (P57348; by sequence model); ffh, Signal recognition particle protein (P57473; by sequence model); bipA, Large ribosomal subunit assembly factor BipA (P57508; by sequence model)
- Buchnera aphidicola subsp. Acyrthosiphon pisum (strain Tuc7): lepA, Elongation factor 4 (B8D7F7; by sequence model); tuf, Elongation factor Tu (B8D851; physiological direction left-to-right; by sequence model)
- Buchnera aphidicola subsp. Baizongia pistaciae (strain Bp): tuf, Elongation factor Tu (P59506; physiological direction left-to-right; by sequence model); bipA, Large ribosomal subunit assembly factor BipA (Q89AC9; by sequence model); ffh, Signal recognition particle protein (Q89AE4; by sequence model); lepA, Elongation factor 4 (Q89AM5; by sequence model); ftsY, Signal recognition particle receptor FtsY (Q89B28; by sequence model)
- Buchnera aphidicola subsp. Cinara cedri (strain Cc): tuf, Elongation factor Tu (Q057A2; physiological direction left-to-right; by sequence model); lepA, Elongation factor 4 (Q057R2; by sequence model)
- Buchnera aphidicola subsp. Melaphis rhois: tuf, Elongation factor Tu (O31300; physiological direction left-to-right; by sequence model)
- Buchnera aphidicola subsp. Schizaphis graminum (strain Sg): tuf, Elongation factor Tu (O31298; physiological direction left-to-right; by sequence model); bipA, Large ribosomal subunit assembly factor BipA (Q8K9C8; by sequence model); ffh, Signal recognition particle protein (Q8K9F7; by sequence model); lepA, Elongation factor 4 (Q8K9Q9; by sequence model); ftsY, Signal recognition particle receptor FtsY (Q8KA77; by sequence model)
- Buchnera aphidicola subsp. Schlechtendalia chinensis: tuf, Elongation factor Tu (O31301; physiological direction left-to-right; by sequence model)
- Burkholderia ambifaria (strain ATCC BAA-244 / DSM 16087 / CCUG 44356 / LMG 19182 / AMMD) (Burkholderia cepacia (strain AMMD)): lepA, Elongation factor 4 (Q0BH06; by sequence model); tuf1, Elongation factor Tu (Q0BJ48; physiological direction left-to-right; by sequence model)
- Burkholderia ambifaria (strain MC40-6): lepA, Elongation factor 4 (B1YVM2; by sequence model)
- Burkholderia cenocepacia (strain HI2424): tuf1, Elongation factor Tu (A0K3L0; physiological direction left-to-right; by sequence model); lepA, Elongation factor 4 (A0K5V7; by sequence model)
- Burkholderia cepacia (Pseudomonas cepacia): tuf, Elongation factor Tu (P33167; physiological direction left-to-right; by sequence model)
- Burkholderia lata (strain ATCC 17760 / DSM 23089 / LMG 22485 / NCIMB 9086 / R18194 / 383): lepA, Elongation factor 4 (Q39I75; by sequence model); tuf1, Elongation factor Tu (Q39KI2; physiological direction left-to-right; by sequence model)
- Burkholderia mallei (strain ATCC 23344): tuf1, Elongation factor Tu (Q62GK3; physiological direction left-to-right; by sequence model); lepA, Elongation factor 4 (Q62LT1; by sequence model)
- Burkholderia mallei (strain NCTC 10229): tuf1, Elongation factor Tu (A2S7F9; physiological direction left-to-right; by sequence model); lepA, Elongation factor 4 (A2S9Z3; by sequence model)
- Burkholderia mallei (strain NCTC 10247): lepA, Elongation factor 4 (A3MM44; by sequence model); tuf1, Elongation factor Tu (A3MRT8; physiological direction left-to-right; by sequence model)
- Burkholderia mallei (strain SAVP1): lepA, Elongation factor 4 (A1V6B9; by sequence model); tuf1, Elongation factor Tu (A1V8A5; physiological direction left-to-right; by sequence model)
- Burkholderia multivorans (strain ATCC 17616 / 249): lepA, Elongation factor 4 (A9ADE0; by sequence model)
- Burkholderia orbicola (strain AU 1054): tuf1, Elongation factor Tu (Q1BRT3; physiological direction left-to-right; by sequence model); lepA, Elongation factor 4 (Q1BXU3; by sequence model)
- Burkholderia orbicola (strain MC0-3): lepA, Elongation factor 4 (B1JYB1; by sequence model)
- Burkholderia pseudomallei (strain 1106a): lepA, Elongation factor 4 (A3NXL8; by sequence model); tuf1, Elongation factor Tu (A3P0B5; physiological direction left-to-right; by sequence model)
- Burkholderia pseudomallei (strain 1710b): tuf1, Elongation factor Tu (Q3JMP6; physiological direction left-to-right; by sequence model); lepA, Elongation factor 4 (Q3JQ75; by sequence model)
- Burkholderia pseudomallei (strain 668): lepA, Elongation factor 4 (A3NBT1; by sequence model); tuf1, Elongation factor Tu (A3NEI1; physiological direction left-to-right; by sequence model)
- Burkholderia pseudomallei (strain K96243): tuf1, Elongation factor Tu (Q63PZ6; physiological direction left-to-right; by sequence model); lepA, Elongation factor 4 (Q63S94; by sequence model)
- Burkholderia thailandensis (strain ATCC 700388 / DSM 13276 / CCUG 48851 / CIP 106301 / E264): tuf1, Elongation factor Tu (Q2SU25; physiological direction left-to-right; by sequence model); lepA, Elongation factor 4 (Q2SXT6; by sequence model)
- Burkholderia vietnamiensis (strain G4 / LMG 22486) (Burkholderia cepacia (strain R1808)): tuf1, Elongation factor Tu (A4JAM5; physiological direction left-to-right; by sequence model); lepA, Elongation factor 4 (A4JCQ9; by sequence model)
- Caenorhabditis briggsae: gfm-1, Elongation factor G, mitochondrial (A8WTI8; physiological direction left-to-right; by similarity); rheb-1, GTP-binding protein Rheb homolog 1 (A8XAD0; physiological direction left-to-right; by similarity); CBG18137, Translation factor GUF1 homolog, mitochondrial (A8XT37; by sequence model); rab-18, Ras-related protein Rab-18 (P90726; physiological direction left-to-right; by similarity); arf-1.2, ADP-ribosylation factor 1-like 2 (Q61LA8; by similarity)
- Caldanaerobacter subterraneus subsp. tengcongensis (strain DSM 15242 / JCM 11007 / NBRC 100824 / MB4) (Thermoanaerobacter tengcongensis): tufB, Elongation factor Tu-B (Q8R7T8; physiological direction left-to-right; by sequence model); tufA, Elongation factor Tu-A (Q8R7V2; physiological direction left-to-right; by sequence model); lepA, Elongation factor 4 (Q8RB72; by sequence model)
- Caldicellulosiruptor bescii (strain ATCC BAA-1888 / DSM 6725 / KCTC 15123 / Z-1320) (Anaerocellum thermophilum): lepA, Elongation factor 4 (B9MJZ5; by sequence model); tuf, Elongation factor Tu (B9MQH1; physiological direction left-to-right; by sequence model)
- Caldicellulosiruptor saccharolyticus (strain ATCC 43494 / DSM 8903 / Tp8T 6331): tuf, Elongation factor Tu (A4XI37; physiological direction left-to-right; by sequence model); lepA, Elongation factor 4 (A4XKA0; by sequence model)
- Caldivirga maquilingensis (strain ATCC 700844 / DSM 13496 / JCM 10307 / IC-167): tuf, Elongation factor 1-alpha (A8MAJ1; physiological direction left-to-right; by sequence model)
- Callithrix jacchus (White-tufted-ear marmoset) (Simia Jacchus): EEF2, Elongation factor 2 (A0SXL6; physiological direction left-to-right; by similarity)
- Campylobacter concisus (strain 13826): lepA, Elongation factor 4 (A7ZCJ3; by sequence model); tuf, Elongation factor Tu (A7ZCN0; physiological direction left-to-right; by sequence model)
- Campylobacter curvus (strain 525.92): tuf, Elongation factor Tu (A7GZK6; physiological direction left-to-right; by sequence model); lepA, Elongation factor 4 (A7GZW3; by sequence model)
- Campylobacter fetus subsp. fetus (strain 82-40): tuf, Elongation factor Tu (A0RQJ3; physiological direction left-to-right; by sequence model); lepA, Elongation factor 4 (A0RQX4; by sequence model)
- Campylobacter hominis (strain ATCC BAA-381 / DSM 21671 / CCUG 45161 / LMG 19568 / NCTC 13146 / CH001A): lepA, Elongation factor 4 (A7I1F0; by sequence model); tuf, Elongation factor Tu (A7I3U7; physiological direction left-to-right; by sequence model)
- Campylobacter jejuni (strain RM1221): lepA, Elongation factor 4 (Q5HU70; by sequence model); tuf, Elongation factor Tu (Q5HVZ7; physiological direction left-to-right; by sequence model)
- Campylobacter jejuni subsp. doylei (strain ATCC BAA-1458 / RM4099 / 269.97): lepA, Elongation factor 4 (A7H311; by sequence model); tuf, Elongation factor Tu (A7H4R3; physiological direction left-to-right; by sequence model)
- Campylobacter jejuni subsp. jejuni serotype O:2 (strain ATCC 700819 / NCTC 11168): tuf, Elongation factor Tu (O69303; physiological direction left-to-right; by sequence model); lepA, Elongation factor 4 (Q9PNR1; by sequence model)
- Campylobacter jejuni subsp. jejuni serotype O:6 (strain 81116 / NCTC 11828): tuf, Elongation factor Tu (A8FKQ5; physiological direction left-to-right; by sequence model); lepA, Elongation factor 4 (A8FM79; by sequence model)
- Campylobacter lari (strain RM2100 / D67 / ATCC BAA-1060): lepA, Elongation factor 4 (B9KD01; by sequence model); tuf, Elongation factor Tu (B9KFF9; physiological direction left-to-right; by sequence model)
- Candida albicans (Yeast): SRP54, Signal recognition particle subunit SRP54 (O42816; physiological direction left-to-right; by similarity); RAS1, Ras-like protein 1 (P0CY32; by similarity); RSR1, Ras-related protein RSR1 (P52498; by similarity); TUB1, Tubulin alpha chain (P87066; physiological direction left-to-right; by similarity)
- Candida albicans (strain WO-1) (Yeast): CDC42, Cell division control protein 42 homolog (C4YDI6; physiological direction left-to-right; by similarity); GUF1, Translation factor GUF1, mitochondrial (C4YIT6; by sequence model); EFT2, Elongation factor 2 (C4YJQ8; physiological direction left-to-right; by similarity); RAS1, Ras-like protein 1 (C4YKT4; by similarity); CRL1, GTP-binding RHO-like protein (P33153; physiological direction left-to-right; by similarity)
- Candida dubliniensis (strain CD36 / ATCC MYA-646 / CBS 7987 / NCPF 3949 / NRRL Y-17841) (Yeast): GUF1, Translation factor GUF1, mitochondrial (B9WBR8; by sequence model)
- Candida glabrata (strain ATCC 2001 / BCRC 20586 / JCM 3761 / NBRC 0622 / NRRL Y-65 / CBS 138) (Yeast) (Nakaseomyces glabratus): GUF1, Translation factor GUF1, mitochondrial (Q6FR62; by sequence model); CAGL0G08294g, GPN-loop GTPase 3 (Q6FSS0; physiological direction left-to-right; by similarity); SAR1, Small COPII coat GTPase SAR1 (Q6FUZ9); EFT1, Elongation factor 2 (Q6FYA7; physiological direction left-to-right; by similarity)
- Candida tropicalis (strain ATCC MYA-3404 / T1) (Yeast): GUF1, Translation factor GUF1, mitochondrial (C5M6K8; by sequence model)
- Canine distemper virus (strain Onderstepoort) (CDV) (Canine morbillivirus): L, RNA-directed RNA polymerase L (P24658; by similarity)
- Canis lupus familiaris (Dog) (Canis familiaris): RAB25, Ras-related protein Rab-25 (E2RQ15; physiological direction left-to-right; by similarity); RAB13, Ras-related protein Rab-13 (F1PTE3; physiological direction left-to-right; by similarity); RAB5A, Ras-related protein Rab-5A (P18066; physiological direction left-to-right; by similarity); RAB7A, Ras-related protein Rab-7a (P18067; physiological direction left-to-right; by similarity); RHOA, Transforming protein RhoA (P24406; physiological direction left-to-right; by similarity); RAB9A, Ras-related protein Rab-9A (P24408; physiological direction left-to-right; by similarity); RAB10, Ras-related protein Rab-10 (P24409; physiological direction left-to-right; by similarity); GNAI2, Guanine nucleotide-binding protein G(i) subunit alpha-2 (P38400; physiological direction left-to-right; by similarity); RAB5C, Ras-related protein Rab-5C (P51147; physiological direction left-to-right; by similarity); RAB12, Ras-related protein Rab-12 (P51152; physiological direction left-to-right; by similarity); RAB22A, Ras-related protein Rab-22A (P51154; physiological direction left-to-right; by similarity); GNA11, Guanine nucleotide-binding protein subunit alpha-11 (P52206; physiological direction left-to-right; by similarity); TUFM, Elongation factor Tu, mitochondrial (P54835; physiological direction left-to-right; by similarity); RAB21, Ras-related protein Rab-21 (P55745; physiological direction left-to-right; by similarity); CDC42, Cell division control protein 42 homolog (P60952; physiological direction left-to-right; by similarity); RAB8A, Ras-related protein Rab-8A (P61007; physiological direction left-to-right; by similarity); SRP54, Signal recognition particle subunit SRP54 (P61010; physiological direction left-to-right; by similarity); RAB4B, Ras-related protein Rab-4B (P61017; physiological direction left-to-right; by similarity); RAB2A, Ras-related protein Rab-2A (P61105; physiological direction left-to-right; by similarity); RAB11A, Ras-related protein Rab-11A (P62490; physiological direction left-to-right; by similarity); RAB1A, Ras-related protein Rab-1A (P62822; physiological direction left-to-right; by similarity); RAN, GTP-binding nuclear protein Ran (P62825; physiological direction left-to-right; by similarity); RAC1, Ras-related C3 botulinum toxin substrate 1 (P62999; physiological direction left-to-right; by similarity); RAB27A, Ras-related protein Rab-27A (Q1HE58; physiological direction left-to-right; by similarity); GNAQ, Guanine nucleotide-binding protein G(q) subunit alpha (Q28294; physiological direction left-to-right; by similarity); GNAT1, Guanine nucleotide-binding protein G(t) subunit alpha-1 (Q28300; physiological direction left-to-right; by similarity)
- Carassius auratus (Goldfish): Ras-like protein (P05774; by similarity); ran, GTP-binding nuclear protein Ran (Q7ZZX9; physiological direction left-to-right; by similarity)
- Carboxydothermus hydrogenoformans (strain ATCC BAA-161 / DSM 6008 / Z-2901): tuf2, Elongation factor Tu 2 (Q3A9P8; physiological direction left-to-right; by sequence model); tuf1, Elongation factor Tu 1 (Q3A9R3; physiological direction left-to-right; by sequence model); lepA, Elongation factor 4 (Q3AF13; by sequence model)
- Carsonella ruddii (strain PV): tuf, Elongation factor Tu (Q05FI3; physiological direction left-to-right; by sequence model)
- Catharanthus roseus (Madagascar periwinkle) (Vinca rosea): ARF1, ADP-ribosylation factor 1 (O23778; by similarity)
- Caulobacter sp. (strain K31): tuf1, Elongation factor Tu 1 (B0SUQ7; physiological direction left-to-right; by sequence model); tuf2, Elongation factor Tu 2 (B0T2B5; physiological direction left-to-right; by sequence model)
- Caulobacter vibrioides (strain ATCC 19089 / CIP 103742 / CB 15) (Caulobacter crescentus): tufA, Elongation factor Tu (Q99QM0; physiological direction left-to-right; by sequence model); lepA, Elongation factor 4 (Q9A9F4; by sequence model)
- Caulobacter vibrioides (strain NA1000 / CB15N) (Caulobacter crescentus): lepA, Elongation factor 4 (B8H2Z7; by sequence model)
- Cavia porcellus (Guinea pig): RAC2, Ras-related C3 botulinum toxin substrate 2 (O88931; physiological direction left-to-right; by similarity); NRAS, GTPase NRas (P12825; by similarity); GNAI1, Guanine nucleotide-binding protein G(i) subunit alpha-1 (P38401; physiological direction left-to-right; by similarity); GNAI2, Guanine nucleotide-binding protein G(i) subunit alpha-2 (P38402; physiological direction left-to-right; by similarity); RAC1, Ras-related C3 botulinum toxin substrate 1 (P80236; physiological direction left-to-right; by similarity)
- Cellulophaga lytica (Cytophaga lytica): tuf, Elongation factor Tu (P42474; physiological direction left-to-right; by sequence model)
- Cellvibrio japonicus (strain Ueda107) (Pseudomonas fluorescens subsp. cellulosa): lepA, Elongation factor 4 (B3PLG4; by sequence model)
- Cenarchaeum symbiosum (strain A): tuf, Elongation factor 1-alpha (A0RUM4; physiological direction left-to-right; by sequence model)
- Cereibacter sphaeroides (strain ATCC 17023 / DSM 158 / JCM 6121 / CCUG 31486 / LMG 2827 / NBRC 12203 / NCIMB 8253 / ATH 2.4.1.) (Rhodobacter sphaeroides): lepA, Elongation factor 4 (Q3J4P0; by sequence model); tuf1, Elongation factor Tu (Q3J5S4; physiological direction left-to-right; by sequence model)
- Cereibacter sphaeroides (strain ATCC 17025 / ATH 2.4.3) (Rhodobacter sphaeroides): tuf1, Elongation factor Tu (A4WVL0; physiological direction left-to-right; by sequence model); lepA, Elongation factor 4 (A4WX88; by sequence model)
- Cereibacter sphaeroides (strain ATCC 17029 / ATH 2.4.9) (Rhodobacter sphaeroides): tuf1, Elongation factor Tu (A3PGI1; physiological direction left-to-right; by sequence model); lepA, Elongation factor 4 (A3PHQ9; by sequence model)
- Cereibacter sphaeroides (strain KD131 / KCTC 12085) (Rhodobacter sphaeroides): lepA, Elongation factor 4 (B9KNH9; by sequence model)
- Chaetomium globosum (strain ATCC 6205 / CBS 148.51 / DSM 1962 / NBRC 6347 / NRRL 1970) (Soil fungus): SAR1, Small COPII coat GTPase SAR1 (Q2HA55)
- Chaetosphaeridium globosum (Charophycean green alga) (Herposteiron globosum): tufA, Elongation factor Tu, chloroplastic (Q8M9W7; physiological direction left-to-right; by sequence model)
- Chandipura virus (strain I653514) (CHPV): L, RNA-directed RNA polymerase L (P13179; by similarity)
- Chara connivens (Convergent stonewort): tufA, Elongation factor Tu, chloroplastic (P50371; physiological direction left-to-right; by sequence model)
- Chara vulgaris (Common stonewort): tufA, Elongation factor Tu, chloroplastic (Q1ACI3; physiological direction left-to-right; by sequence model)
- Chelativorans sp. (strain BNC1): lepA, Elongation factor 4 (Q11AY3; by sequence model); tuf1, Elongation factor Tu (Q11HA6; physiological direction left-to-right; by sequence model)
- Chlamydia abortus (strain DSM 27085 / S26/3) (Chlamydophila abortus): tuf, Elongation factor Tu (Q5L5H6; physiological direction left-to-right; by sequence model); lepA, Elongation factor 4 (Q5L659; by sequence model)
- Chlamydia caviae (strain ATCC VR-813 / DSM 19441 / 03DC25 / GPIC) (Chlamydophila caviae): tuf, Elongation factor Tu (Q822I4; physiological direction left-to-right; by sequence model); lepA, Elongation factor 4 (Q823H7; by sequence model)
- Chlamydia felis (strain Fe/C-56) (Chlamydophila felis): lepA, Elongation factor 4 (Q254E1; by sequence model); tuf, Elongation factor Tu (Q255F3; physiological direction left-to-right; by sequence model)
- Chlamydia muridarum (strain MoPn / Nigg): tuf, Elongation factor Tu (Q9PK73; physiological direction left-to-right; by sequence model); lepA, Elongation factor 4 (Q9PKX6; by sequence model)
- Chlamydia pneumoniae (Chlamydophila pneumoniae): ftsY, Signal recognition particle receptor FtsY (Q9Z6T7; by sequence model); lepA, Elongation factor 4 (Q9Z8I4; by sequence model); tuf, Elongation factor Tu (Q9Z9A7; physiological direction left-to-right; by sequence model)
- Chlamydia trachomatis serovar A (strain ATCC VR-571B / DSM 19440 / HAR-13): tuf, Elongation factor Tu (Q3KM40; physiological direction left-to-right; by sequence model); lepA, Elongation factor 4 (Q3KMV7; by sequence model)
- Chlamydia trachomatis serovar D (strain ATCC VR-885 / DSM 19411 / UW-3/Cx): lepA, Elongation factor 4 (O84067; by sequence model); tuf, Elongation factor Tu (P0CD71; physiological direction left-to-right; by sequence model)
- Chlamydia trachomatis serovar L2 (strain ATCC VR-902B / DSM 19102 / 434/Bu): tuf, Elongation factor Tu (B0B7N8; physiological direction left-to-right; by sequence model); lepA, Elongation factor 4 (B0B9H2; by sequence model)
- Chlamydia trachomatis serovar L2b (strain UCH-1/proctitis): lepA, Elongation factor 4 (B0BB51; by sequence model); tuf, Elongation factor Tu (B0BBV3; physiological direction left-to-right; by sequence model)
- Chlamydomonas reinhardtii (Chlamydomonas smithii): TUBA1, Tubulin alpha-1 chain (P09204; physiological direction left-to-right; by similarity); TUBA2, Tubulin alpha-2 chain (P09205; physiological direction left-to-right; by similarity); tufA, Elongation factor Tu, chloroplastic (P17746; physiological direction left-to-right; by sequence model); ARF1, ADP-ribosylation factor 1 (P51821; by similarity)
- Chlorella vulgaris (Green alga): tufA, Elongation factor Tu, chloroplastic (P56292; physiological direction left-to-right; by sequence model); TUBA, Tubulin alpha chain (Q9ZRJ4; physiological direction left-to-right; by similarity)
- Chlorobaculum parvum (strain DSM 263 / NCIMB 8327) (Chlorobium vibrioforme subsp. thiosulfatophilum): lepA, Elongation factor 4 (B3QPU3; by sequence model); tuf, Elongation factor Tu (P42473; physiological direction left-to-right; by sequence model)
- Chlorobaculum tepidum (strain ATCC 49652 / DSM 12025 / NBRC 103806 / TLS) (Chlorobium tepidum): tuf, Elongation factor Tu (Q8KAH0; physiological direction left-to-right; by sequence model); lepA, Elongation factor 4 (Q8KCH0; by sequence model)
- Chlorobium chlorochromatii (strain CaD3): tuf, Elongation factor Tu (Q3APH1; physiological direction left-to-right; by sequence model); lepA, Elongation factor 4 (Q3ATB2; by sequence model)
- Chlorobium limicola (strain DSM 245 / NBRC 103803 / 6330): lepA, Elongation factor 4 (B3EE17; by sequence model); tuf, Elongation factor Tu (B3EH93; physiological direction left-to-right; by sequence model)
- Chlorobium luteolum (strain DSM 273 / BCRC 81028 / 2530) (Pelodictyon luteolum): lepA, Elongation factor 4 (Q3B2V1; by sequence model); tuf, Elongation factor Tu (Q3B6G3; physiological direction left-to-right; by sequence model)
- Chlorobium phaeobacteroides (strain BS1): tuf, Elongation factor Tu (B3EP63; physiological direction left-to-right; by sequence model); lepA, Elongation factor 4 (B3EPG7; by sequence model)
- Chlorobium phaeobacteroides (strain DSM 266 / SMG 266 / 2430): lepA, Elongation factor 4 (A1BHJ8; by sequence model); tuf, Elongation factor Tu (A1BJ36; physiological direction left-to-right; by sequence model)
- Chlorobium phaeovibrioides (strain DSM 265 / 1930) (Prosthecochloris vibrioformis (strain DSM 265)): tuf, Elongation factor Tu (A4SCQ7; physiological direction left-to-right; by sequence model); lepA, Elongation factor 4 (A4SFN5; by sequence model)
- Chlorocebus aethiops (Green monkey) (Cercopithecus aethiops): GBP1, Guanylate-binding protein 1 (Q5D1D6; physiological direction left-to-right; by similarity)
- Chloroflexus aurantiacus: tuf, Elongation factor Tu (P42472; physiological direction left-to-right; by sequence model)
- Chloroflexus aurantiacus (strain ATCC 29366 / DSM 635 / J-10-fl): tuf1, Elongation factor Tu (A9WFP3; physiological direction left-to-right; by sequence model)
- Chloroherpeton thalassium (strain ATCC 35110 / GB-78): tuf, Elongation factor Tu (B3QY22; physiological direction left-to-right; by sequence model)
- Chlorokybus atmophyticus (Soil alga): tufA, Elongation factor Tu, chloroplastic (A2CI56; physiological direction left-to-right; by sequence model)
- Christiangramia forsetii (strain DSM 17595 / CGMCC 1.15422 / KT0803) (Gramella forsetii): tuf, Elongation factor Tu (A0M3Z6; physiological direction left-to-right; by sequence model); lepA, Elongation factor 4 (A0M6M2; by sequence model)
- Chromobacterium violaceum (strain ATCC 12472 / DSM 30191 / JCM 1249 / CCUG 213 / NBRC 12614 / NCIMB 9131 / NCTC 9757 / MK): tuf1, Elongation factor Tu (Q7M7F1; physiological direction left-to-right; by sequence model); lepA, Elongation factor 4 (Q7NWC7; by sequence model)
- Chromohalobacter israelensis (strain ATCC BAA-138 / DSM 3043 / CIP 106854 / NCIMB 13768 / 1H11) (Chromohalobacter salexigens): lepA, Elongation factor 4 (Q1QX26; by sequence model); tuf, Elongation factor Tu (Q1R0H7; physiological direction left-to-right; by sequence model)
- Citrifermentans bemidjiense (strain ATCC BAA-1014 / DSM 16622 / JCM 12645 / Bem) (Geobacter bemidjiensis): lepA, Elongation factor 4 (B5EB36; by sequence model)
- Citrobacter koseri (strain ATCC BAA-895 / CDC 4225-83 / SGSC4696): lepA, Elongation factor 4 (A8AD16; by sequence model)
- Clavibacter michiganensis subsp. michiganensis (strain NCPPB 382): lepA, Elongation factor 4 (A5CR97; by sequence model); tuf, Elongation factor Tu (A5CUB6; physiological direction left-to-right; by sequence model)
- Clavibacter sepedonicus (Clavibacter michiganensis subsp. sepedonicus): tuf, Elongation factor Tu (B0RB36; physiological direction left-to-right; by sequence model); lepA, Elongation factor 4 (B0RCT0; by sequence model)
- Clavispora lusitaniae (strain ATCC 42720) (Yeast) (Candida lusitaniae): GUF1, Translation factor GUF1, mitochondrial (C4Y8M4; by sequence model)
- Clostridioides difficile (strain 630) (Peptoclostridium difficile): lepA, Elongation factor 4 (Q182F4; by sequence model); tuf1, Elongation factor Tu (Q18CE4; physiological direction left-to-right; by sequence model)
- Clostridium acetobutylicum (strain ATCC 824 / DSM 792 / JCM 1419 / IAM 19013 / LMG 5710 / NBRC 13948 / NRRL B-527 / VKM B-1787 / 2291 / W): tuf, Elongation factor Tu (Q97EH5; physiological direction left-to-right; by sequence model); lepA, Elongation factor 4 (Q97JJ6; by sequence model)
- Clostridium beijerinckii (strain ATCC 51743 / NCIMB 8052) (Clostridium acetobutylicum): tuf1, Elongation factor Tu (A6LPP6; physiological direction left-to-right; by sequence model)
- Clostridium botulinum (strain 657 / Type Ba4): lepA, Elongation factor 4 (C3L3H1; by sequence model)
- Clostridium botulinum (strain ATCC 19397 / Type A): lepA, Elongation factor 4 (A7FXL9; by sequence model); tuf1, Elongation factor Tu (A7FZ71; physiological direction left-to-right; by sequence model)
- Clostridium botulinum (strain Hall / ATCC 3502 / NCTC 13319 / Type A): lepA, Elongation factor 4 (A5I644; by sequence model); tuf1, Elongation factor Tu (A5I7K8; physiological direction left-to-right; by sequence model)
- Clostridium botulinum (strain Kyoto / Type A2): lepA, Elongation factor 4 (C1FVU4; by sequence model)
- Clostridium botulinum (strain Langeland / NCTC 10281 / Type F): lepA, Elongation factor 4 (A7GHI0; by sequence model); tuf1, Elongation factor Tu (A7GJ76; physiological direction left-to-right; by sequence model)
- Clostridium botulinum (strain Loch Maree / Type A3): tuf1, Elongation factor Tu (B1KSM7; physiological direction left-to-right; by sequence model); lepA, Elongation factor 4 (B1KZP1; by sequence model)
- Clostridium botulinum (strain Okra / Type B1): tuf1, Elongation factor Tu (B1IGF6; physiological direction left-to-right; by sequence model); lepA, Elongation factor 4 (B1ILM7; by sequence model)
- Clostridium kluyveri (strain ATCC 8527 / DSM 555 / NBRC 12016 / NCIMB 10680 / K1): tuf1, Elongation factor Tu (A5N4N1; physiological direction left-to-right; by sequence model); lepA, Elongation factor 4 (A5N6L8; by sequence model)
- Clostridium novyi (strain NT): tuf1, Elongation factor Tu (A0PXT1; physiological direction left-to-right; by sequence model); lepA, Elongation factor 4 (A0Q1R8; by sequence model)
- Clostridium perfringens (strain 13 / Type A): tufA, Elongation factor Tu (Q8XFP8; physiological direction left-to-right; by sequence model); lepA, Elongation factor 4 (Q8XIS6; by sequence model)
- Clostridium perfringens (strain ATCC 13124 / DSM 756 / JCM 1290 / NCIMB 6125 / NCTC 8237 / Type A): tuf1, Elongation factor Tu (Q0TMN0; physiological direction left-to-right; by sequence model); lepA, Elongation factor 4 (Q0TNS2; by sequence model)
- Clostridium perfringens (strain SM101 / Type A): tuf1, Elongation factor Tu (Q0SQC8; physiological direction left-to-right; by sequence model); lepA, Elongation factor 4 (Q0SRD8; by sequence model)
- Clostridium tetani (strain Massachusetts / E88): tufA, Elongation factor Tu (Q877L9; physiological direction left-to-right; by sequence model); lepA, Elongation factor 4 (Q892Q6; by sequence model)
- Coccidioides posadasii (strain C735) (Valley fever fungus): GUF1, Translation factor GUF1, mitochondrial (C5PCH4; by sequence model)
- Codium fragile (Dead man's fingers) (Green alga): tufA, Elongation factor Tu, chloroplastic (P50372; physiological direction left-to-right; by sequence model)
- Coleochaete orbicularis (Charophycean green alga): tufA, Elongation factor Tu, chloroplastic (P18905; physiological direction left-to-right; by sequence model)
- Colletotrichum gloeosporioides (Anthracnose fungus) (Glomerella cingulata): CDC42, Cell division control protein 42 homolog (O94103; physiological direction left-to-right; by similarity)
- Colletotrichum orbiculare (strain 104-T / ATCC 96160 / CBS 514.97 / LARS 414 / MAFF 240422) (Cucumber anthracnose fungus) (Colletotrichum lagenarium): TUB1, Tubulin alpha chain (Q9C413; physiological direction left-to-right; by similarity)
- Colletotrichum trifolii: RAS, Ras-like protein (O42785; by similarity)
- Colwellia psychrerythraea (strain 34H / ATCC BAA-681) (Vibrio psychroerythus): tuf1, Elongation factor Tu (Q47UU9; physiological direction left-to-right; by sequence model); lepA, Elongation factor 4 (Q47WP3; by sequence model)
- Coprinopsis cinerea (Inky cap fungus) (Hormographiella aspergillata): CC-RAS, 24 kDa Ras-like protein (Q05058; by similarity)
- Coprinopsis cinerea (strain Okayama-7 / 130 / ATCC MYA-4618 / FGSC 9003) (Inky cap fungus) (Hormographiella aspergillata): CC-RAS, 24 kDa Ras-like protein (A8NU18; by similarity)
- Corynebacterium aurimucosum (strain ATCC 700975 / DSM 44827 / CIP 107346 / CN-1) (Corynebacterium nigricans): lepA, Elongation factor 4 (C3PHY1; by sequence model); tuf, Elongation factor Tu (C3PKP2; physiological direction left-to-right; by sequence model)
- Corynebacterium diphtheriae (strain ATCC 700971 / NCTC 13129 / Biotype gravis): lepA, Elongation factor 4 (P60931; by sequence model); tuf, Elongation factor Tu (Q6NJD5; physiological direction left-to-right; by sequence model)
- Corynebacterium efficiens (strain DSM 44549 / YS-314 / AJ 12310 / JCM 11189 / NBRC 100395): lepA, Elongation factor 4 (Q8FNA3; by sequence model); tuf, Elongation factor Tu (Q8FS84; physiological direction left-to-right; by sequence model)
- Corynebacterium glutamicum (strain ATCC 13032 / DSM 20300 / JCM 1318 / BCRC 11384 / CCUG 27702 / LMG 3730 / NBRC 12168 / NCIMB 10025 / NRRL B-2784 / 534): tuf, Elongation factor Tu (P42439; physiological direction left-to-right; by sequence model); lepA, Elongation factor 4 (Q8NN68; by sequence model)
- Corynebacterium glutamicum (strain R): tuf, Elongation factor Tu (A4QBH0; physiological direction left-to-right; by sequence model)
- Corynebacterium jeikeium (strain K411): tuf, Elongation factor Tu (Q4JT41; physiological direction left-to-right; by sequence model); lepA, Elongation factor 4 (Q4JWS1; by sequence model)
- Corynebacterium kroppenstedtii (strain DSM 44385 / JCM 11950 / CIP 105744 / CCUG 35717): tuf, Elongation factor Tu (C4LL63; physiological direction left-to-right; by sequence model)
- Corynebacterium urealyticum (strain ATCC 43042 / DSM 7109): tuf, Elongation factor Tu (B1VET1; physiological direction left-to-right; by sequence model); lepA, Elongation factor 4 (B1VGK6; by sequence model)
- Costaria costata (Five-ribbed kelp) (Laminaria costata): tufA, Elongation factor Tu, chloroplastic (P50376; physiological direction left-to-right; by sequence model)
- Coxiella burnetii (strain Dugway 5J108-111): tuf1, Elongation factor Tu (A9KD33; physiological direction left-to-right; by sequence model); lepA, Elongation factor 4 (A9KF98; by sequence model)
- Coxiella burnetii (strain RSA 331 / Henzerling II): lepA, Elongation factor 4 (A9N944; by sequence model); tuf1, Elongation factor Tu (A9NAK7; physiological direction left-to-right; by sequence model)
- Coxiella burnetii (strain RSA 493 / Nine Mile phase I): lepA, Elongation factor 4 (Q83BK3; by sequence model); tufA, Elongation factor Tu (Q83ES6; physiological direction left-to-right; by sequence model)
- Cricetulus longicaudatus (Long-tailed dwarf hamster): GNAO1, Guanine nucleotide-binding protein G(o) subunit alpha (P59216; physiological direction left-to-right; by similarity)
- Cricetus cricetus (Black-bellied hamster): RHOG, Rho-related GTP-binding protein RhoG (P84097; physiological direction left-to-right; by similarity)
- Crocodylus siamensis (Siamese crocodile): RHEB, GTP-binding protein Rheb (C0HM48; physiological direction left-to-right; by similarity)
- Crocosphaera subtropica (strain ATCC 51142 / BH68) (Cyanothece sp. (strain ATCC 51142)): tuf, Elongation factor Tu (B1WQY4; physiological direction left-to-right; by sequence model); lepA, Elongation factor 4 (B1WWD8; by sequence model)
- Cronobacter sakazakii (strain ATCC BAA-894) (Enterobacter sakazakii): lepA, Elongation factor 4 (A7MH13; by sequence model); tuf1, Elongation factor Tu (A7MKI5; physiological direction left-to-right; by sequence model)
- Cryptococcus deneoformans (strain B-3501A) (Cryptococcus neoformans var. neoformans serotype D): CNBB1090, GPN-loop GTPase 3 (P0CN95; physiological direction left-to-right; by similarity); RAS1, Ras-like protein (P0CQ43; by similarity); SAR1, Small COPII coat GTPase SAR1 (P0CR31)
- Cryptococcus deneoformans (strain JEC21 / ATCC MYA-565) (Cryptococcus neoformans var. neoformans serotype D): CNB04680, GPN-loop GTPase 3 (P0CN94; physiological direction left-to-right; by similarity); RAS1, Ras-like protein (P0CQ42; by similarity); SAR1, Small COPII coat GTPase SAR1 (P0CR30)
- Cryptococcus neoformans (strain H99 / ATCC 208821 / CBS 10515 / FGSC 9487) (Cryptococcus neoformans var. grubii serotype A): CNAG_01018, Eukaryotic translation initiation factor 2 subunit gamma (J9VR81; by similarity)
- Cryptosporidium parvum: Elongation factor 2 (Q23716; physiological direction left-to-right; by similarity)
- Culex quinquefasciatus (Southern house mosquito) (Culex pungens): CPIJ012086, Translation factor GUF1 homolog, mitochondrial (B0WXB8; by sequence model)
- Cupriavidus necator (strain ATCC 17699 / DSM 428 / KCTC 22496 / NCIMB 10442 / H16 / Stanier 337) (Ralstonia eutropha): tuf1, Elongation factor Tu (Q0K5Z9; physiological direction left-to-right; by sequence model); lepA, Elongation factor 4 (Q0K8N0; by sequence model)
- Cupriavidus pinatubonensis (strain JMP 134 / LMG 1197) (Cupriavidus necator (strain JMP 134)): tuf1, Elongation factor Tu (Q46WC7; physiological direction left-to-right; by sequence model); lepA, Elongation factor 4 (Q46Z15; by sequence model)
- Cupriavidus taiwanensis (strain DSM 17343 / BCRC 17206 / CCUG 44338 / CIP 107171 / LMG 19424 / R1) (Ralstonia taiwanensis (strain LMG 19424)): lepA, Elongation factor 4 (B3R202; by sequence model)
- Cutibacterium acnes (strain DSM 16379 / KPA171202) (Propionibacterium acnes): tuf, Elongation factor Tu (Q6A6L7; physiological direction left-to-right; by sequence model); lepA, Elongation factor 4 (Q6A9B2; by sequence model)
- Cyanidioschyzon merolae (strain NIES-3377 / 10D) (Unicellular red alga): tufA, Elongation factor Tu, chloroplastic (Q85FT7; physiological direction left-to-right; by sequence model)
- Cyanidium caldarium (Red alga): tufA, Elongation factor Tu, chloroplastic (Q9TLV8; physiological direction left-to-right; by sequence model)
- Cyanophora paradoxa: tufA, Elongation factor Tu, cyanelle (P17245; physiological direction left-to-right; by sequence model)
- Cyanothece sp. (strain PCC 7425 / ATCC 29141): lepA, Elongation factor 4 (B8HLK8; by sequence model); tuf, Elongation factor Tu (B8HVR7; physiological direction left-to-right; by sequence model)
- Cyprinus carpio (Common carp): rap1b, Ras-related protein Rap-1b (Q9YH37; by similarity); kras, GTPase KRas (Q9YH38; by similarity)
- Cytophaga hutchinsonii (strain ATCC 33406 / DSM 1761 / CIP 103989 / NBRC 15051 / NCIMB 9469 / D465): tuf, Elongation factor Tu (Q11Q98; physiological direction left-to-right; by sequence model); lepA, Elongation factor 4 (Q11UD0; by sequence model)
